MNXR135333: GDPmannose:chitobiosyldiphosphodolichol beta-D-mannosyltransferase

Reaction: GDP + Beta D Mannosyldiacetylchitobiosyldiphosphodolichol = Chitobiosyldiphosphodolichol + GDP-alpha-D-mannose
Not balanced or not checked.
Compounds:
- GDP (MNXM1103285; chebi:58189), C10H12N5O11P2, charge -3, SMILES NC1=NC2=C(N=CN2[C@@H]2O[C@H](COP(=O)([O-])OP(=O)([O-])[O-])[C@@H](O)[C@H]2O)C(=O)N1
- Beta D Mannosyldiacetylchitobiosyldiphosphodolichol (MNXM4485; biggM:macchitppdol)
- Chitobiosyldiphosphodolichol (MNXM1103896; seedM:cpd12568)
- GDP-alpha-D-mannose (MNXM1104188; chebi:57527), C16H23N5O16P2, charge -2, SMILES NC1=NC2=C(N=CN2[C@@H]2O[C@H](COP(=O)([O-])OP(=O)([O-])O[C@H]3O[C@H](CO)[C@@H](O)[C@H](O)[C@@H]3O)[C@@H](O)[C@H]2O)C(=O)N1
EC numbers: 2.4.1.142 (chitobiosyldiphosphodolichol beta-mannosyltransferase)

The same reaction in each source database:
- ModelSEED rxn06712 (GDPmannose:chitobiosyldiphosphodolichol beta-D-mannosyltransferase; R04502): GDP-mannose + Chitobiosyldiphosphodolichol = GDP + Man-beta1->4GlcNAc-beta1->4GlcNAc-PP-Dol
